MNXR118998: reaction in the MetaNetX namespace

Reaction: cellotetraose = cellulose
Not balanced or not checked.
Compounds:
- cellotetraose (MNXM1371943; metacycM:CPD-13205), C24H42O21, charge 0, SMILES O=C[C@H](O)[C@@H](O)[C@H](O[C@@H]1O[C@H](CO)[C@@H](O[C@@H]2O[C@H](CO)[C@@H](O[C@@H]3O[C@H](CO)[C@@H](O)[C@H](O)[C@H]3O)[C@H](O)[C@H]2O)[C@H](O)[C@H]1O)[C@H](O)CO
- cellulose (MNXM733743; metacycM:CELLULOSE), C24H40O19*2, charge 0, SMILES [*][C@H]1[C@H](O)[C@@H](O)[C@H](O[C@H]2[C@H](O)[C@@H](O)[C@H](O[C@H]3[C@H](O)[C@@H](O)[C@H](O[C@H]4[C@H](O)[C@@H](O)[C@H]([*])O[C@@H]4CO)O[C@@H]3CO)O[C@@H]2CO)O[C@@H]1CO

The same reaction in each source database:
- MetaCyc RXN-14887: cellulose => cellotetraose
